UMP biosynthesis via de novo pathway in Phenylobacterium zucineum (strain HLK1)

Class: Pyrimidine metabolism

Sub-pathway: UMP from orotate
Step 1 of 2: Orotate phosphoribosyltransferase, gene pyrE (PHZ_c1877), UniProt B4RCV1, EC 2.4.2.10
  orotidine 5'-phosphate + diphosphate = orotate + 5-phospho-alpha-D-ribose 1-diphosphate [RHEA:10380]
  Cofactors: Mg(2+)
  Function: Catalyzes the transfer of a ribosyl phosphate group from 5-phosphoribose 1-diphosphate to orotate, leading to the formation of orotidine monophosphate (OMP).
  Evidence for the pathway: by sequence model
